9beta,11beta-Epoxyandrost-4-ene-3,17-dione
KEGG compound C15200

Properties:
  Formula: C19H24O3
  Exact mass: 300.1725
  Mol weight: 300.3921

Cross-references:
  PubChem: 17396197
  ChEBI: 79715
  NIKKAJI: J2.790.762H
